SynGO synapse annotation of Nectin1
Organism: Rattus norvegicus
Type: Gene Ontology causal activity model
Rationale: Inhibition of NECTIN1 by glycoprotein D increases synapse number in cultured rat hippocampal neurons.. Experimental description: Materials And Methods Primary culture of rat hippocampal neurons. In brief, hippocampi were isolated from rat embryos (20-d gestation), dissociated, plated on poly-l-lysine-coated glass coverslips, and cultured in MEM with 10% horse serum.
Gene products: Nectin1

Annotated activities:
1. activity of Nectin1 [cell-based assay, confocal microscopy, pharmacological assay: PMID 11827984]
   part of: regulation of synapse organization (occurs in hippocampal formation) [PMID 11827984]